Cxcl11 (MGI:MGI:1860203)
GO-CAM causal activity model. Organism: Mus musculus.

Annotated activities:
- Cxcl11 has chemokine activity [author statement supported by traceable reference: PMID 10828609]